Ortholog: fanconi-associated nuclease 1
KEGG ortholog K15363
Symbol: FAN1, MTMR15
EC: 3.1.21.-, 3.1.4.1

[Pathways]
  Fanconi anemia pathway (map03460)

[Diseases]
  Chromosome 15q13.3 microdeletion syndrome (H01877)
  Karyomegalic interstitial nephritis (H02577)

[Functional classification]
  KEGG Orthology (KO) > Brite Hierarchies > Protein families: genetic information processing > DNA repair and recombination proteins
  Enzymes > 3. Hydrolases > 3.1  Acting on ester bonds > 3.1.4  Phosphoric-diester hydrolases > 3.1.4.1  phosphodiesterase I
  DNA repair and recombination proteins > Eukaryotic type > DSBR (double strand breaks repair) > FA (Fanconi anemia) pathway > Other FA pathway factors

[Genes in model organisms]
  Homo sapiens (human): FAN1
  Mus musculus (house mouse): Fan1
  Caenorhabditis elegans (nematode): fan-1
  Arabidopsis thaliana (thale cress): AT1G48360
  Rattus norvegicus (rat): Fan1
  Danio rerio (zebrafish): fan1
  Schizosaccharomyces pombe (fission yeast): fan1
  Oryza sativa japonica (Japanese rice): OsJ_20287

[Cross-references]
  GO: 0004528 0008409 0017108 0070336

[References]
  Liu T et al. FAN1 acts with FANCI-FANCD2 to promote DNA interstrand cross-link repair. Science 329:693-6 (2010) doi:10.1126/science.1192656
  Yoshikiyo K et al. KIAA1018/FAN1 nuclease protects cells against genomic instability induced by interstrand cross-linking agents. Proc Natl Acad Sci U S A 107:21553-7 (2010) doi:10.1073/pnas.1011081107
